ERO1A (Homo sapiens): relations recorded in PhosphoSitePlus

ERO1A has its phosphorylation controlled by FAM20C [PMID 23911959, 25159151, 25814448, 29858230].